Pathway figure: Interactions of chaperone proteins with Stat3 panel (A) and Jak2 panel (B)
Paper: Contribution of chaperones to STAT pathway signaling. Claire E Bocchini, et al. JAKSTAT. 2014;3(3):e970459. PMC4580081, Figure 2
Candidate Homo sapiens genes, from OCR of the figure and alias matching: JAK2, STAR, CDC37, JAK1

Caption: Interactions of chaperone proteins with Stat3 panel (A) and Jak2 panel (B). Stat3 requires interaction with TRiC for optimal biogenesis (portion 1). As most TRiC clients also interact with nascent polypeptide-associated complex (NAC), HSP70/HSP40, and prefoldin, we hypothesize that these chaperones are also involved in de novo Stat3 folding. Inactive Stat3 is found in large complexes in the cytoplasm containing chaperone proteins HSP90 and ERp57 (portion 2). Stat3 is recruited to activated cytokine receptors, and HSP90 is required for Stat3 interaction with JAK kinases, Stat3 phosphorylation, and dimerization of activated Stat3 (portion 3). It is thought that HSP90 stabilizes activated Stat3, making Stat3 phosphorylation and tail-to-tail dimerization more favorable. HSP90/Hop is required for Stat3 nuclear translocation (portion 4). HSP90/Hop co-localizes with Stat3, stabilizing Stat3 while it is bound to DNA (portion 5). Although data are limited, others have hypothesized that mtHSP90 is involved, in conjunction with TOM/TIM, with Stat3 mitochondrial translocation (portion 6). ERp57 activity within the ER decreases Stat3 activity in the cytoplasm (portion 7). The activity of other chaperone proteins, such as HSP70 and HSP22, is associated with increased Stat3 activity (not pictured). In panel B, tyrosine kinases are classic HSP90 clients that require interaction with HSP90 for de novo folding and maturation as well as activation. HSP70 plays an important role in the degradation of tyrosine kinases, which can occur at any stage of tyrosine kinase maturation or after activation. In the presence of HSP90 inhibitors tyrosine kinases are preferentially degraded.
